Organism: Flavobacterium johnsoniae (strain ATCC 17061 / DSM 2064 / JCM 8514 / BCRC 14874 / CCUG 350202 / NBRC 14942 / NCIMB 11054 / UW101) (Cytophaga johnsonae)

Sub-pathway: (S)-tetrahydrodipicolinate from L-aspartate
Step 3 of 4: 4-hydroxy-tetrahydrodipicolinate synthase, gene dapA (Fjoh_3470), UniProt A5FE82, EC 4.3.3.7
  L-aspartate 4-semialdehyde + pyruvate = (2S,4S)-4-hydroxy-2,3,4,5-tetrahydrodipicolinate + H2O + H(+) [RHEA:34171]
  Location: Cytoplasm
  Function: Catalyzes the condensation of (S)-aspartate-beta-semialdehyde [(S)-ASA] and pyruvate to 4-hydroxy-tetrahydrodipicolinate (HTPA).
  Evidence for the pathway: by sequence model

Pathway: L-lysine biosynthesis via DAP pathway (amino-acid biosynthesis) in Flavobacterium johnsoniae (strain ATCC 17061 / DSM 2064 / JCM 8514 / BCRC 14874 / CCUG 350202 / NBRC 14942 / NCIMB 11054 / UW101) (Cytophaga johnsonae).
